Regulon: NikR regulon
Organism: Shewanella halifaxensis HAW-EB4
Source: RegPrecise 3
Regulator type: Transcription factor
Regulation mode: repressor
Size: 7 genes in 3 operons
Method: comparative genomics reconstruction; positions are relative to the first gene's start codon
Biological process: Nickel homeostasis
Effector: Nickel ion, (Ni2+)
Regulator family: NikR
Regulator locus tag: Shal_3729
Regulog: NikR - Shewanellaceae

Regulated operons:
Operon omp_Ni
  Site: GTAATACTTTTTTAAAATTCGTCATAC at -138 (score 7.1)
  omp_Ni (Shal_1183): Predicted outer membrane nickel transporter, TonB-dependent family
Operon nikA-nikB-nikC-nikD-nikE
  Site: GTGTGACGATTCGAAAAATAGTATTAC at -49 (score 6.8)
  nikA (Shal_3728): Nickel ABC transporter, periplasmic nickel-binding protein nikA2 (TC 3.A.1.5.3)
  nikB (Shal_3727): Nickel transport system permease protein nikB2 (TC 3.A.1.5.3)
  nikC (Shal_3726): Nickel transport system permease protein nikC2 (TC 3.A.1.5.3)
  nikD (Shal_3725): Nickel transport system ATP-binding protein nikD2 (TC 3.A.1.5.2)
  nikE (Shal_3724): Nickel transport system ATP-binding protein nikE2 (TC 3.A.1.5.2)
Operon nikR
  Site: GTAATACTATTTTTCGAATCGTCACAC at -164 (score 6.8)
  nikR (Shal_3729): Nickel responsive regulator NikR, CopG family
